Reaction: 1,2-Diacyl-sn-glycerol(16:1(9Z)/18:2(9Z,12Z)) + ATP = 1-9-hexadecenoyl-2-9,12-octadecadienoyl-sn-glycerol-3-phosphate + ADP
Not balanced or not checked.
Compounds:
- 1,2-Diacyl-sn-glycerol(16:1(9Z)/18:2(9Z,12Z)) (MNXM1091525; biggM:12dgr1619Z182n6)
- ATP (MNXM3; chebi:30616), C10H12N5O13P3, charge -4, SMILES NC1=NC=NC2=C1N=CN2[C@@H]1O[C@H](COP(=O)([O-])OP(=O)([O-])OP(=O)([O-])[O-])[C@@H](O)[C@H]1O
- 1-9-hexadecenoyl-2-9,12-octadecadienoyl-sn-glycerol-3-phosphate (MNXM1093537; biggM:pa1619Z182n6)
- ADP (MNXM40333; chebi:456216), C10H12N5O10P2, charge -3, SMILES NC1=NC=NC2=C1N=CN2[C@@H]1O[C@H](COP(=O)([O-])OP(=O)([O-])[O-])[C@@H](O)[C@H]1O

The same reaction in each source database:
- BiGG: ADP C10H12N5O10P2 + H+ + 1-9-hexadecenoyl-2-9,12-octadecadienoyl-sn-glycerol-3-phosphate = ATP C10H12N5O13P3 + 1,2-Diacyl-sn-glycerol(16:1(9Z)/18:2(9Z,12Z))

Names: Diacylglycerol kinase(16:1(9Z)/18:2(9Z,12Z))

Source identifiers: BiGG DAGK_HDE_LNA_c
MetaNetX MNXR155606
